Increase, IL-23 from matured dendritic cells leads to Th17 cell migration and inflammation induction
Key event relationship 2018, AOP-Wiki
Upstream event: Increase, IL-23 from matured dendritic cells
Downstream event: Th17 cell migration and inflammation induction

Part of:
- Stimulation of TLR7/8 in dendric cells leading to Psoriatic skin disease (AOP 313)

Description:
IL-23 is important for differentiation and proliferation of Th17 cells. As a major source of IL-23, Tip-DC is present in the skin lesions of psoriatic patients and works to activate the Th17 pathway (Hansel et al. 2011).
Signaling through the heterodimeric IL-23 receptor (subunits of p19 and p40) of Th17 cells stimulates the production of proinflammatory keratinocyte cytokines that mediate the psoriatic response and induces the production of IL-17. Th17 cells are increased in the peripheral blood and lesion skin of psoriatic patients, and IL-17 and IL-22 produced from Th17 act on epidermal keratinocytes to cause inflammatory chemokines and hyperproliferation (Michelle A. et al. 2005).
IL-17A, which is highly expressed by Th17 cells, has a direct effect on the regulation of genes expressed by keratinocytes that are involved in innate immune defense, including defensins,8, 9 S100 family proteins, lipocalin, and LL37/cathelicidin, as well as a range of CXCL chemokines that regulate neutrophil trafficking (Gilliet et al. 2004). IL-22, which is expressed by Th22 and Th17 cells, and related IL-20 family members promote keratinocyte hyperproliferation and abnormal differentiation (Krueger et al. 2012).

Biological plausibility:
IL-17A, which is highly expressed by TH17 cells, has a direct effect on the regulation of genes expressed by keratinocytes that are involved in innate immune defense, thorough expressions of defensins,8, 9, S100 family proteins, lipocalin and LL37/cathelicidin, as well as a range of CXCL chemokines that regulate neutrophil trafficking. IL-22, which is expressed by TH22 and TH17 cells, and related IL-20 family members promote keratinocyte hyperproliferation and abnormal differentiation （Gilliet et al.2012）.
In vitro Reconstituted Human Epidermis (RHE) model stimulated for 48 hours with medium containing IL-17, IL-22 and TNFα mix (concentration 3 ng / mL) as psoriasis-specific cytokines. Controls were cultured in normal medium. After fixing RHE and embedding in paraffin, 4 μm sections were stained with hematoxylin-eosin or immunolabeled with anti-filaggrin, anti-S100A7, anti-hBD-2 mAb.
RHE stimulated with cytokine mix showed dramatic expression of these protein. In the RHE with normal medium, antibacterial peptide S100A7 was expressed locally, but BD-2 protein was not detected. This is due to the synergistic effect of IL-17 added to the IL-22 / TNFα combination. Filaggrin, S100A7 and BD-2 mRNA expression by RT-qPCR analysis increased 20-fold (S100A7) or -50-fold (BD-2) compared to controls. This is a downstream event that can be modeled using keratinocytes and cytokines and relies on upstream mechanisms of recruitment and activation of other innate adaptive immune cells.（Bernard et al. 2012.）.

Response-response relationship:
KE1:
IL-23, which maintains Th17 cells, is released from TNF-a and inducible nitric oxide synthase (iNOS) -producing dendritic cells (TIP-DC). TIP-DC activates IL-17, IL-22, IL-23, and TNF-a mRNA expression in psoriatic skin. Cytokine staining analysis of peripheral blood mononuclear cell (PBMC) in patients with psoriasis showed a three-fold increase in Th17 cells compared to normal PBMC. Thl7 cells produce IL-22 and stimulate keratinocyte proliferation. IL-22 activates STAT3 and induces the production of cytokine (such as IL-8), chemokines and the synthesis of antimicrobial peptides (Zaba et al. 2005).
KE 2
The epidermis of psoriasis patients did not have many T cells, but the analysis was similar to peripheral blood and dermis. The proportion of Th17 cells in the dermis was significantly higher than that in normal skin, and TNF and IFN-g were produced from Th17 cells. Skin and peripheral blood contained a subset of Th17 cells producing IFN-g / TNF.
Keratin 16, IL-17, IFN-g, and IL-22 mRNA expression increased in psoriatic skin, but cyclosporine therapy returned these mRNA to normal levels. The average expression of IL-17 / human acidic ribosomal protein (hARP) in non-lesional skin was 0.4 compared to 10.8 in lesional skin, and cyclosporine administration returned to non-lesional levels. That IL-17 mRNA return to baseline, effective treatment supports that Th17 in psoriasis is a central pathogenic.(Lowes et al.2008)

Taxonomic applicability:
In mice, application of IL-23 causes psoriatic-like epidermal hyperplasia, but this effect does not occur in IL-17A and IL-22KO mice. Therefore, it is thought that IL-17A and IL-22 play an important role downstream of IL-23（Rizzo HL. Et al. 2011）.
Recombinant mIL-23 (rmIL-23) injected into the ear of WT mice induced IL-17A and IL-22 expression, and showed ear swelling and epidermal hyperplasia. When rmIL-23 was injected into IL-22 KO mice, IL-22 was induced, but ear swelling and epidermal hyperplasia were less than in WT mice. When rmIL-23 was injected into IL-17A KO mice, IL-22 was induced, but ear swelling and epidermal hyperplasia hardly occurred. WT mice after administration of IL-22 or IL-17A inhibitor completely inhibited IL-23-induced epidermal hyperplasia. These results indicate that two cytokines, IL-22 and IL-17A, are downstream mediators of IL-23-induced changes in mouse skin and are required for the generation of IL-23-mediated skin lesions. (Hansel et al. 2011)

References:
- Anja Hänsel,Claudia Günther, Jens Ingwersen, Josephine Starke, Marc Schmitz, MichaelBachmann,Michael Meurer, Ernst Peter Rieber, Knut Schäkel. Human slan (6-sulfo LacNAc) dendritic cells are inflammatory dermal dendritic cells in psoriasis and drive strong TH17/TH1 T-cell responses.J.Allergy. Clin. Immunol. 2011, 127, 787-794.
- Michelle A. Lowes, Francesca Chamian, Maria Veronica Abello, Judilyn Fuentes-Duculan,Shao-Lee Lin, Rachel Nussbaum, Inna Novitskaya, Henrietta Carbonaro, Irma Cardinale, Toyoko Kikuchi, Patricia Gilleaudeau, Mary Sullivan-Whalen, Knut M. Wittkowski, Kim Papp, Marvin Garovoy, Wolfgang Dummer, Ralph M. Steinman, James G. Kruege. Increase in TNF-alpha and inducible nitric oxide synthase-expressing dendritic cells in psoriasis and reduction with efalizumab (anti-CD11a). Proc. Natl. Acad. Sci. U.S.A. 2005, 102, 19057–19062.
- James G Krueger, Scott Fretzin, Mayte Suarez-Farinas, Patrick A Haslett, Krista M Phipps, Gregory S Cameron, Juliet Mccolm, Artemis Katcherian, Inna Cueto, Traci White, Subhashis Banerjee, and Robert W Hoffman. IL-17A is essential for cell activation and inflammatory gene ciorcuits in subjects with psoriasis. Jourmal of Allergy and Clinical Immunology 2012, 130(1): 145-154
- Michel Gilliet, Curdin Conrad, Michael Geiges, Antonio Cozzio, Wolfgang Thürlimann, Günter Burg, Frank O. Nestle, Reinhard Dummer. Psoriasis triggered by toll-like receptor 7 agonist imiquimod in the presence of dermal plasmacytoid dendritic cell precursors.Arch.Dermatol.2004, 140, 1490-1495.・Bernard 2012
- Lisa C. Zaba, Irma Cardinale, Patricia Gilleaudeau, Mary Sullivan-Whalen, Mayte Suárez-Fariñas, Judilyn Fuentes-Duculan, Inna Novitskaya, Artemis Khatcherian, Mark J. Bluth, Michelle A. Lowes, James G. Krueger. Amelioration of epidermal hyperplasia by TNF inhibition is associated with reduced Th17 responses. J. Exp. Med. 2007, 204, 3183-3194.
- Michelle A. Lowes, Toyoko Kikuchi, Judilyn Fuentes-Duculan, Irma Cardinale, Lisa C. Zaba, Asifa S. Haider, Edward P. Bowman, and James G. Krueger. Psoriasis Vulgaris Lesions Contain Discrete Populations of Th1 and Th17 T Cells. Journal of Investigative Dermatology. 2008, 128, 1207-1211.
- Rizzo HL, Kagami S, Phillips KG, Kurtz SE, Jacques SL, Blauvelt A. IL-23-mediated psoriasis-like epidermal hyperplasia is dependent on IL-17A. J Immunol. 2011 Feb 1; 186(3): 1495-502.